ketol-acid reductoisomerase [NAD(P)(+)]
Rhea reaction RHEA:22068 (part 3 of 3)

- Prochlorococcus marinus (strain NATL2A): ilvC, Ketol-acid reductoisomerase (NADP(+)) (Q46JF6; by sequence model)
- Prochlorococcus marinus (strain SARG / CCMP1375 / SS120): ilvC, Ketol-acid reductoisomerase (NADP(+)) (Q7VAR8; by sequence model)
- Prochlorococcus marinus subsp. pastoris (strain CCMP1986 / NIES-2087 / MED4): ilvC, Ketol-acid reductoisomerase (NADP(+)) (Q7V0F0; by sequence model)
- Prosthecochloris aestuarii (strain DSM 271 / SK 413): ilvC, Ketol-acid reductoisomerase (NADP(+)) (B4S6N3; by sequence model)
- Proteus mirabilis (strain HI4320): ilvC, Ketol-acid reductoisomerase (NADP(+)) (B4F1U6; by sequence model)
- Pseudarthrobacter chlorophenolicus (strain ATCC 700700 / DSM 12829 / CIP 107037 / JCM 12360 / KCTC 9906 / NCIMB 13794 / A6) (Arthrobacter chlorophenolicus): ilvC, Ketol-acid reductoisomerase (NADP(+)) (B8HAS8; by sequence model)
- Pseudoalteromonas atlantica (strain T6c / ATCC BAA-1087): ilvC, Ketol-acid reductoisomerase (NADP(+)) (Q15MY4; by sequence model)
- Pseudoalteromonas translucida (strain TAC 125): ilvC, Ketol-acid reductoisomerase (NADP(+)) (Q3IE45; by sequence model)
- Pseudomonas aeruginosa (strain ATCC 15692 / DSM 22644 / CIP 104116 / JCM 14847 / LMG 12228 / 1C / PRS 101 / PAO1): ilvC, Ketol-acid reductoisomerase (NADP(+)) (Q9HVA2; by sequence model)
- Pseudomonas aeruginosa (strain LESB58): ilvC, Ketol-acid reductoisomerase (NADP(+)) (B7V1A6; by sequence model)
- Pseudomonas aeruginosa (strain UCBPP-PA14): ilvC, Ketol-acid reductoisomerase (NADP(+)) (Q02FX9; by sequence model)
- Pseudomonas entomophila (strain DSM 28517 / CCUG 61470 / CECT 7985 / L48): ilvC, Ketol-acid reductoisomerase (NADP(+)) (Q1I4R5; by sequence model)
- Pseudomonas fluorescens (strain ATCC BAA-477 / NRRL B-23932 / Pf-5): ilvC, Ketol-acid reductoisomerase (NADP(+)) (Q4K608; by sequence model)
- Pseudomonas fluorescens (strain Pf0-1): ilvC, Ketol-acid reductoisomerase (NADP(+)) (Q3K6T1; by sequence model)
- Pseudomonas fluorescens (strain SBW25): ilvC, Ketol-acid reductoisomerase (NADP(+)) (C3K225; by sequence model)
- Pseudomonas paraeruginosa (strain DSM 24068 / PA7) (Pseudomonas aeruginosa (strain PA7)): ilvC, Ketol-acid reductoisomerase (NADP(+)) (A6VCE7; by sequence model)
- Pseudomonas putida (strain ATCC 47054 / DSM 6125 / CFBP 8728 / NCIMB 11950 / KT2440): ilvC, Ketol-acid reductoisomerase (NADP(+)) (Q88DZ0; by sequence model)
- Pseudomonas putida (strain ATCC 700007 / DSM 6899 / JCM 31910 / BCRC 17059 / LMG 24140 / F1): ilvC, Ketol-acid reductoisomerase (NADP(+)) (A5W952; by sequence model)
- Pseudomonas putida (strain GB-1): ilvC, Ketol-acid reductoisomerase (NADP(+)) (B0KHU2; by sequence model)
- Pseudomonas putida (strain W619): ilvC, Ketol-acid reductoisomerase (NADP(+)) (B1J2D7; by sequence model)
- Pseudomonas savastanoi pv. phaseolicola (strain 1448A / Race 6) (Pseudomonas syringae pv. phaseolicola (strain 1448A / Race 6)): ilvC, Ketol-acid reductoisomerase (NADP(+)) (Q48N66; by sequence model)
- Pseudomonas syringae pv. syringae (strain B728a): ilvC, Ketol-acid reductoisomerase (NADP(+)) (Q4ZY66; by sequence model)
- Pseudomonas syringae pv. tomato (strain ATCC BAA-871 / DC3000): ilvC, Ketol-acid reductoisomerase (NADP(+)) (Q888N4; by sequence model)
- Psychrobacter arcticus (strain DSM 17307 / VKM B-2377 / 273-4): ilvC, Ketol-acid reductoisomerase (NADP(+)) (Q4FUB6; by sequence model)
- Psychrobacter cryohalolentis (strain ATCC BAA-1226 / DSM 17306 / VKM B-2378 / K5): ilvC, Ketol-acid reductoisomerase (NADP(+)) (Q1QDE6; by sequence model)
- Psychrobacter sp. (strain PRwf-1): ilvC, Ketol-acid reductoisomerase (NADP(+)) (A5WD25; by sequence model)
- Pyrobaculum aerophilum (strain ATCC 51768 / DSM 7523 / JCM 9630 / CIP 104966 / NBRC 100827 / IM2): ilvC, Ketol-acid reductoisomerase (NADP(+)) (Q8ZTE1; by sequence model)
- Pyrobaculum arsenaticum (strain DSM 13514 / JCM 11321 / PZ6): ilvC, Ketol-acid reductoisomerase (NADP(+)) (A4WLK6; by sequence model)
- Pyrobaculum calidifontis (strain DSM 21063 / JCM 11548 / VA1): ilvC, Ketol-acid reductoisomerase (NADP(+)) (A3MX05; by sequence model)
- Pyrobaculum islandicum (strain DSM 4184 / JCM 9189 / GEO3): ilvC, Ketol-acid reductoisomerase (NADP(+)) (A1RRZ8; by sequence model)
- Pyrobaculum neutrophilum (strain DSM 2338 / JCM 9278 / NBRC 100436 / V24Sta) (Thermoproteus neutrophilus): ilvC, Ketol-acid reductoisomerase (NADP(+)) (B1Y9N6; by sequence model)
- Pyrococcus abyssi (strain GE5 / Orsay): ilvC, Ketol-acid reductoisomerase (NADP(+)) (Q9UZ09; by sequence model)
- Pyrococcus furiosus (strain ATCC 43587 / DSM 3638 / JCM 8422 / Vc1): ilvC, Ketol-acid reductoisomerase (NADP(+)) (Q8U2A3; by sequence model)
- Ralstonia nicotianae (strain ATCC BAA-1114 / GMI1000) (Ralstonia solanacearum): ilvC, Ketol-acid reductoisomerase (NADP(+)) (Q8XXN8; by sequence model)
- Ralstonia pickettii (strain 12J): ilvC, Ketol-acid reductoisomerase (NADP(+)) (B2U7S3; by sequence model)
- Renibacterium salmoninarum (strain ATCC 33209 / DSM 20767 / JCM 11484 / NBRC 15589 / NCIMB 2235): ilvC, Ketol-acid reductoisomerase (NADP(+)) (A9WP08; by sequence model)
- Rhizobium etli (strain ATCC 51251 / DSM 11541 / JCM 21823 / NBRC 15573 / CFN 42): ilvC, Ketol-acid reductoisomerase (NADP(+)) (Q2K6M2; by sequence model)
- Rhizobium etli (strain CIAT 652): ilvC, Ketol-acid reductoisomerase (NADP(+)) (B3PT89; by sequence model)
- Rhizobium johnstonii (strain DSM 114642 / LMG 32736 / 3841) (Rhizobium leguminosarum bv. viciae): ilvC, Ketol-acid reductoisomerase (NADP(+)) (Q1MED4; by sequence model)
- Rhizobium leguminosarum bv. trifolii (strain WSM2304): ilvC, Ketol-acid reductoisomerase (NADP(+)) (B5ZVQ5; by sequence model)
- Rhizobium meliloti (strain 1021) (Ensifer meliloti) (Sinorhizobium meliloti): ilvC, Ketol-acid reductoisomerase (NADP(+)) (Q52955; by sequence model)
- Rhizobium rhizogenes (strain K84 / ATCC BAA-868) (Agrobacterium radiobacter): ilvC, Ketol-acid reductoisomerase (NADP(+)) (B9JGH5; by sequence model)
- Rhizorhabdus wittichii (strain DSM 6014 / CCUG 31198 / JCM 15750 / NBRC 105917 / EY 4224 / RW1) (Sphingomonas wittichii): ilvC, Ketol-acid reductoisomerase (NADP(+)) (A5V3W3; by sequence model)
- Rhodococcus erythropolis (strain PR4 / NBRC 100887): ilvC, Ketol-acid reductoisomerase (NADP(+)) (C0ZXM2; by sequence model)
- Rhodococcus jostii (strain RHA1): ilvC, Ketol-acid reductoisomerase (NADP(+)) (Q0S2H3; by sequence model)
- Rhodococcus opacus (strain B4): ilvC, Ketol-acid reductoisomerase (NADP(+)) (C1B2M1; by sequence model)
- Rhodopirellula baltica (strain DSM 10527 / NCIMB 13988 / SH1): ilvC, Ketol-acid reductoisomerase (NADP(+)) (Q7UKY0; by sequence model)
- Rhodopseudomonas palustris (strain ATCC BAA-98 / CGA009): ilvC, Ketol-acid reductoisomerase (NADP(+)) (Q6N869; by sequence model)
- Rhodopseudomonas palustris (strain BisA53): ilvC, Ketol-acid reductoisomerase (NADP(+)) (Q07PJ7; by sequence model)
- Rhodopseudomonas palustris (strain BisB18): ilvC, Ketol-acid reductoisomerase (NADP(+)) (Q211Z6; by sequence model)
- Rhodopseudomonas palustris (strain BisB5): ilvC, Ketol-acid reductoisomerase (NADP(+)) (Q139A2; by sequence model)
- Rhodopseudomonas palustris (strain HaA2): ilvC, Ketol-acid reductoisomerase (NADP(+)) (Q2IUS3; by sequence model)
- Rhodopseudomonas palustris (strain TIE-1): ilvC, Ketol-acid reductoisomerase (NADP(+)) (B3QCW2; by sequence model)
- Rhodospirillum centenum (strain ATCC 51521 / SW): ilvC, Ketol-acid reductoisomerase (NADP(+)) (B6ITR6; by sequence model)
- Rhodospirillum rubrum (strain ATCC 11170 / ATH 1.1.1 / DSM 467 / LMG 4362 / NCIMB 8255 / S1): ilvC, Ketol-acid reductoisomerase (NADP(+)) (Q2RX71; by sequence model)
- Rippkaea orientalis (strain PCC 8801 / RF-1) (Cyanothece sp. (strain PCC 8801)): ilvC, Ketol-acid reductoisomerase (NADP(+)) (B7K0S6; by sequence model)
- Roseiflexus castenholzii (strain DSM 13941 / HLO8): ilvC, Ketol-acid reductoisomerase (NADP(+)) (A7NJH8; by sequence model)
- Roseobacter denitrificans (strain ATCC 33942 / OCh 114) (Erythrobacter sp. (strain OCh 114)) (Roseobacter denitrificans): ilvC, Ketol-acid reductoisomerase (NADP(+)) (Q168N1; by sequence model)
- Rubrobacter xylanophilus (strain DSM 9941 / JCM 11954 / NBRC 16129 / PRD-1): ilvC, Ketol-acid reductoisomerase (NADP(+)) (Q1ARE4; by sequence model)
- Ruegeria pomeroyi (strain ATCC 700808 / DSM 15171 / DSS-3) (Silicibacter pomeroyi): ilvC, Ketol-acid reductoisomerase (NADP(+)) (Q5LTP7; by sequence model)
- Ruegeria sp. (strain TM1040) (Silicibacter sp.): ilvC, Ketol-acid reductoisomerase (NADP(+)) (Q1GE81; by sequence model)
- Ruminiclostridium cellulolyticum (strain ATCC 35319 / DSM 5812 / JCM 6584 / H10) (Clostridium cellulolyticum): ilvC, Ketol-acid reductoisomerase (NADP(+)) (B8I1T8; by sequence model)
- Ruthia magnifica subsp. Calyptogena magnifica: ilvC, Ketol-acid reductoisomerase (NADP(+)) (A1AW99; by sequence model)
- Saccharolobus islandicus (strain L.S.2.15 / Lassen #1) (Sulfolobus islandicus): ilvC, Ketol-acid reductoisomerase (NADP(+)) (C3MQK4; by sequence model)
- Saccharolobus islandicus (strain M.14.25 / Kamchatka #1) (Sulfolobus islandicus): ilvC, Ketol-acid reductoisomerase (NADP(+)) (C3MW82; by sequence model)
- Saccharolobus islandicus (strain M.16.27) (Sulfolobus islandicus): ilvC, Ketol-acid reductoisomerase (NADP(+)) (C3N6C4; by sequence model)
- Saccharolobus islandicus (strain M.16.4 / Kamchatka #3) (Sulfolobus islandicus): ilvC, Ketol-acid reductoisomerase (NADP(+)) (C4KHT9; by sequence model)
- Saccharolobus islandicus (strain Y.G.57.14 / Yellowstone #1) (Sulfolobus islandicus): ilvC, Ketol-acid reductoisomerase (NADP(+)) (C3NET2; by sequence model)
- Saccharolobus islandicus (strain Y.N.15.51 / Yellowstone #2) (Sulfolobus islandicus): ilvC, Ketol-acid reductoisomerase (NADP(+)) (C3NGW2; by sequence model)
- Saccharolobus solfataricus (strain ATCC 35092 / DSM 1617 / JCM 11322 / P2) (Sulfolobus solfataricus): ilvC3, Putative ketol-acid reductoisomerase 3 (Q97X13); ilvC2, Putative ketol-acid reductoisomerase 2 (Q97YJ9); ilvC, Ketol-acid reductoisomerase (NADP(+)) (Q9UWX9; by sequence model)
- Saccharomyces cerevisiae (strain ATCC 204508 / S288c) (Baker's yeast): ILV5, Ketol-acid reductoisomerase, mitochondrial (P06168; physiological direction right-to-left; curator inference; PMID:3027658)
- Saccharophagus degradans (strain 2-40 / ATCC 43961 / DSM 17024): ilvC, Ketol-acid reductoisomerase (NADP(+)) (Q21HN0; by sequence model)
- Saccharopolyspora erythraea (strain ATCC 11635 / DSM 40517 / JCM 4748 / NBRC 13426 / NCIMB 8594 / NRRL 2338): ilvC, Ketol-acid reductoisomerase (NADP(+)) (A4FMQ5; by sequence model)
- Salinibacter ruber (strain DSM 13855 / M31): ilvC, Ketol-acid reductoisomerase (NADP(+)) (Q2S0M9; by sequence model)
- Salinispora arenicola (strain CNS-205): ilvC, Ketol-acid reductoisomerase (NADP(+)) (A8M5F9; by sequence model)
- Salinispora tropica (strain ATCC BAA-916 / DSM 44818 / JCM 13857 / NBRC 105044 / CNB-440): ilvC, Ketol-acid reductoisomerase (NADP(+)) (A4X4A5; by sequence model)
- Salmonella agona (strain SL483): ilvC, Ketol-acid reductoisomerase (NADP(+)) (B5EZ33; by sequence model)
- Salmonella arizonae (strain ATCC BAA-731 / CDC346-86 / RSK2980): ilvC, Ketol-acid reductoisomerase (NADP(+)) (A9MJN4; by sequence model)
- Salmonella choleraesuis (strain SC-B67): ilvC, Ketol-acid reductoisomerase (NADP(+)) (Q57HU2; by sequence model)
- Salmonella dublin (strain CT_02021853): ilvC, Ketol-acid reductoisomerase (NADP(+)) (B5FN70; by sequence model)
- Salmonella enteritidis PT4 (strain P125109): ilvC, Ketol-acid reductoisomerase (NADP(+)) (B5QVG7; by sequence model)
- Salmonella gallinarum (strain 287/91 / NCTC 13346): ilvC, Ketol-acid reductoisomerase (NADP(+)) (B5RFS8; by sequence model)
- Salmonella heidelberg (strain SL476): ilvC, Ketol-acid reductoisomerase (NADP(+)) (B4TB09; by sequence model)
- Salmonella newport (strain SL254): ilvC, Ketol-acid reductoisomerase (NADP(+)) (B4SZ22; by sequence model)
- Salmonella paratyphi A (strain AKU_12601): ilvC, Ketol-acid reductoisomerase (NADP(+)) (B5BIS2; by sequence model)
- Salmonella paratyphi A (strain ATCC 9150 / SARB42): ilvC, Ketol-acid reductoisomerase (NADP(+)) (Q5PJZ5; by sequence model)
- Salmonella paratyphi B (strain ATCC BAA-1250 / SPB7): ilvC, Ketol-acid reductoisomerase (NADP(+)) (A9MXE7; by sequence model)
- Salmonella paratyphi C (strain RKS4594): ilvC, Ketol-acid reductoisomerase (NADP(+)) (C0Q2V3; by sequence model)
- Salmonella schwarzengrund (strain CVM19633): ilvC, Ketol-acid reductoisomerase (NADP(+)) (B4TNS6; by sequence model)
- Salmonella typhi: ilvC, Ketol-acid reductoisomerase (NADP(+)) (Q8Z381; by sequence model)
- Schizosaccharomyces pombe (strain 972 / ATCC 24843) (Fission yeast): ilv5, Probable ketol-acid reductoisomerase, mitochondrial (P78827)
- Serratia proteamaculans (strain 568): ilvC, Ketol-acid reductoisomerase (NADP(+)) (A8GL54; by sequence model)
- Shewanella amazonensis (strain ATCC BAA-1098 / SB2B): ilvC, Ketol-acid reductoisomerase (NADP(+)) (A1SAS8; by sequence model)
- Shewanella oneidensis (strain ATCC 700550 / JCM 31522 / CIP 106686 / LMG 19005 / NCIMB 14063 / MR-1): ilvC, Ketol-acid reductoisomerase (NADP(+)) (Q8E9D5; by sequence model)
- Shigella boydii serotype 18 (strain CDC 3083-94 / BS512): ilvC, Ketol-acid reductoisomerase (NADP(+)) (B2TU17; by sequence model)
- Shigella boydii serotype 4 (strain Sb227): ilvC, Ketol-acid reductoisomerase (NADP(+)) (Q31UL0; by sequence model)
- Shigella dysenteriae serotype 1 (strain Sd197): ilvC, Ketol-acid reductoisomerase (NADP(+)) (Q329V3; by sequence model)
- Shigella flexneri: ilvC, Ketol-acid reductoisomerase (NADP(+)) (Q7UB34; by sequence model)
- Shigella sonnei (strain Ss046): ilvC, Ketol-acid reductoisomerase (NADP(+)) (Q3YVJ0; by sequence model)
- Shouchella clausii (strain KSM-K16) (Alkalihalobacillus clausii): ilvC, Ketol-acid reductoisomerase (NADP(+)) (Q5WEN2; by sequence model)
- Sinorhizobium fredii (strain NBRC 101917 / NGR234): ilvC, Ketol-acid reductoisomerase (NADP(+)) (C3ME70; by sequence model)
- Sinorhizobium medicae (strain WSM419) (Ensifer medicae): ilvC, Ketol-acid reductoisomerase (NADP(+)) (A6UAW6; by sequence model)
- Sodalis glossinidius (strain morsitans): ilvC, Ketol-acid reductoisomerase (NADP(+)) (Q2NQA9; by sequence model)
- Solibacter usitatus (strain Ellin6076): ilvC, Ketol-acid reductoisomerase (NADP(+)) (Q02CM4; by sequence model)
- Solidesulfovibrio magneticus (strain ATCC 700980 / DSM 13731 / RS-1) (Desulfovibrio magneticus): ilvC, Ketol-acid reductoisomerase (NADP(+)) (C4XSF4; by sequence model)
- Sorangium cellulosum (strain So ce56) (Polyangium cellulosum (strain So ce56)): ilvC, Ketol-acid reductoisomerase (NADP(+)) (A9GW78; by sequence model)
- Sphingopyxis alaskensis (strain DSM 13593 / LMG 18877 / RB2256) (Sphingomonas alaskensis): ilvC, Ketol-acid reductoisomerase (NADP(+)) (Q1GT37; by sequence model)
- Spinacia oleracea (Spinach): AHRI, Ketol-acid reductoisomerase, chloroplastic (Q01292)
- Staphylococcus aureus (strain COL): ilvC, Ketol-acid reductoisomerase (NADP(+)) (Q5HEE5; by sequence model)
- Staphylococcus aureus (strain JH1): ilvC, Ketol-acid reductoisomerase (NADP(+)) (A6U3E1; by sequence model)
- Staphylococcus aureus (strain JH9): ilvC, Ketol-acid reductoisomerase (NADP(+)) (A5IUK2; by sequence model)
- Staphylococcus aureus (strain MRSA252): ilvC, Ketol-acid reductoisomerase (NADP(+)) (Q6GF17; by sequence model)
- Staphylococcus aureus (strain MSSA476): ilvC, Ketol-acid reductoisomerase (NADP(+)) (Q6G7Q2; by sequence model)
- Staphylococcus aureus (strain MW2): ilvC, Ketol-acid reductoisomerase (NADP(+)) (P65153; by sequence model)
- Staphylococcus aureus (strain Mu3 / ATCC 700698): ilvC, Ketol-acid reductoisomerase (NADP(+)) (A7X4M9; by sequence model)
- Staphylococcus aureus (strain Mu50 / ATCC 700699): ilvC, Ketol-acid reductoisomerase (NADP(+)) (P65151; by sequence model)
- Staphylococcus aureus (strain N315): ilvC, Ketol-acid reductoisomerase (NADP(+)) (P65152; by sequence model)
- Staphylococcus aureus (strain NCTC 8325 / PS 47): ilvC, Ketol-acid reductoisomerase (NADP(+)) (Q2FWK4; by sequence model)
- Staphylococcus aureus (strain Newman): ilvC, Ketol-acid reductoisomerase (NADP(+)) (A6QIQ2; by sequence model)
- Staphylococcus aureus (strain USA300 / TCH1516): ilvC, Ketol-acid reductoisomerase (NADP(+)) (A8Z4V9; by sequence model)
- Staphylococcus aureus (strain USA300): ilvC, Ketol-acid reductoisomerase (NADP(+)) (Q2FF68; by sequence model)
- Staphylococcus aureus (strain bovine RF122 / ET3-1): ilvC, Ketol-acid reductoisomerase (NADP(+)) (Q2YUF3; by sequence model)
- Staphylococcus carnosus (strain TM300): ilvC, Ketol-acid reductoisomerase (NADP(+)) (B9DMJ5; by sequence model)
- Staphylococcus epidermidis (strain ATCC 12228 / FDA PCI 1200): ilvC, Ketol-acid reductoisomerase (NADP(+)) (Q8CRQ6; by sequence model)
- Staphylococcus epidermidis (strain ATCC 35984 / DSM 28319 / BCRC 17069 / CCUG 31568 / BM 3577 / RP62A): ilvC, Ketol-acid reductoisomerase (NADP(+)) (Q5HMG0; by sequence model)
- Staphylococcus haemolyticus (strain JCSC1435): ilvC, Ketol-acid reductoisomerase (NADP(+)) (Q4L7T9; by sequence model)
- Staphylococcus saprophyticus subsp. saprophyticus (strain ATCC 15305 / DSM 20229 / NCIMB 8711 / NCTC 7292 / S-41): ilvC, Ketol-acid reductoisomerase (NADP(+)) (Q49Z11; by sequence model)
- Streptococcus gordonii (strain Challis / ATCC 35105 / BCRC 15272 / CH1 / DL1 / V288): ilvC, Ketol-acid reductoisomerase (NADP(+)) (A8AVN4; by sequence model)
- Streptococcus mutans serotype c (strain ATCC 700610 / UA159): ilvC, Ketol-acid reductoisomerase (NADP(+)) (Q8DW43; by sequence model)
- Streptococcus pneumoniae (strain 70585): ilvC, Ketol-acid reductoisomerase (NADP(+)) (C1C5I0; by sequence model)
- Streptococcus pneumoniae (strain ATCC 700669 / Spain 23F-1): ilvC, Ketol-acid reductoisomerase (NADP(+)) (B8ZLL0; by sequence model)
- Streptococcus pneumoniae (strain ATCC BAA-255 / R6): ilvC, Ketol-acid reductoisomerase (NADP(+)) (Q8DR03; by sequence model)
- Streptococcus pneumoniae (strain CGSP14): ilvC, Ketol-acid reductoisomerase (NADP(+)) (B2ILY8; by sequence model)
- Streptococcus pneumoniae (strain Hungary19A-6): ilvC, Ketol-acid reductoisomerase (NADP(+)) (B1I9N6; by sequence model)
- Streptococcus pneumoniae (strain JJA): ilvC, Ketol-acid reductoisomerase (NADP(+)) (C1CCK9; by sequence model)
- Streptococcus pneumoniae (strain P1031): ilvC, Ketol-acid reductoisomerase (NADP(+)) (C1CIU7; by sequence model)
- Streptococcus pneumoniae (strain Taiwan19F-14): ilvC, Ketol-acid reductoisomerase (NADP(+)) (C1CPV5; by sequence model)
- Streptococcus pneumoniae serotype 19F (strain G54): ilvC, Ketol-acid reductoisomerase (NADP(+)) (B5E1Q6; by sequence model)
- Streptococcus pneumoniae serotype 2 (strain D39 / NCTC 7466): ilvC, Ketol-acid reductoisomerase (NADP(+)) (Q04M32; by sequence model)
- Streptococcus pneumoniae serotype 4 (strain ATCC BAA-334 / TIGR4): ilvC, Ketol-acid reductoisomerase (NADP(+)) (Q97SD7; by sequence model)
- Streptococcus sanguinis (strain SK36): ilvC, Ketol-acid reductoisomerase (NADP(+)) (A3CQ86; by sequence model)
- Streptococcus suis (strain 05ZYH33): ilvC, Ketol-acid reductoisomerase (NADP(+)) (A4VXL3; by sequence model)
- Streptococcus suis (strain 98HAH33): ilvC, Ketol-acid reductoisomerase (NADP(+)) (A4W3V8; by sequence model)
- Streptococcus thermophilus: ilvC, Ketol-acid reductoisomerase (NADP(+)) (Q9F0I7; by sequence model)
- Streptococcus thermophilus (strain ATCC BAA-250 / LMG 18311): ilvC, Ketol-acid reductoisomerase (NADP(+)) (Q5M2F2; by sequence model)
- Streptococcus thermophilus (strain ATCC BAA-491 / LMD-9): ilvC, Ketol-acid reductoisomerase (NADP(+)) (Q03IJ9; by sequence model)
- Streptococcus thermophilus (strain CNRZ 1066): ilvC, Ketol-acid reductoisomerase (NADP(+)) (Q5LXV0; by sequence model)
- Streptomyces avermitilis (strain ATCC 31267 / DSM 46492 / JCM 5070 / NBRC 14893 / NCIMB 12804 / NRRL 8165 / MA-4680): ilvC, Ketol-acid reductoisomerase (NADP(+)) (Q59818; by sequence model)
- Streptomyces coelicolor (strain ATCC BAA-471 / A3(2) / M145): ilvC2, Ketol-acid reductoisomerase (NADP(+)) 2 (Q9FBT8; by sequence model); ilvC1, Ketol-acid reductoisomerase (NADP(+)) 1 (Q9Z565; by sequence model)
- Streptomyces griseus subsp. griseus (strain JCM 4626 / CBS 651.72 / NBRC 13350 / KCC S-0626 / ISP 5235): ilvC, Ketol-acid reductoisomerase (NADP(+)) (B1VZ72; by sequence model)
- Stutzerimonas stutzeri (strain A1501) (Pseudomonas stutzeri): ilvC, Ketol-acid reductoisomerase (NADP(+)) (A4VPI6; by sequence model)
- Sulfolobus acidocaldarius (strain ATCC 33909 / DSM 639 / JCM 8929 / NBRC 15157 / NCIMB 11770): ilvC, Ketol-acid reductoisomerase (NADP(+)) (Q4J8K9; by sequence model)
- Sulfurihydrogenibium sp. (strain YO3AOP1): ilvC, Ketol-acid reductoisomerase (NADP(+)) (B2V7F0; by sequence model)
- Sulfurimonas denitrificans (strain ATCC 33889 / DSM 1251) (Thiomicrospira denitrificans (strain ATCC 33889 / DSM 1251)): ilvC, Ketol-acid reductoisomerase (NADP(+)) (Q30T61; by sequence model)
- Sulfurisphaera tokodaii (strain DSM 16993 / JCM 10545 / NBRC 100140 / 7) (Sulfolobus tokodaii): ilvC, Ketol-acid reductoisomerase (NADP(+)) (Q971A9; by sequence model)
- Synechococcus elongatus (strain ATCC 33912 / PCC 7942 / FACHB-805) (Anacystis nidulans R2): ilvC, Ketol-acid reductoisomerase (NADP(+)) (Q31MY7; by sequence model)
- Synechococcus sp. (strain ATCC 27144 / PCC 6301 / SAUG 1402/1) (Anacystis nidulans): ilvC, Ketol-acid reductoisomerase (NADP(+)) (Q5N667; by sequence model)
- Synechococcus sp. (strain CC9311): ilvC, Ketol-acid reductoisomerase (NADP(+)) (Q0IC80; by sequence model)
- Synechococcus sp. (strain CC9605): ilvC, Ketol-acid reductoisomerase (NADP(+)) (Q3ALC5; by sequence model)
- Synechococcus sp. (strain CC9902): ilvC, Ketol-acid reductoisomerase (NADP(+)) (Q3AVC2; by sequence model)
- Synechococcus sp. (strain JA-2-3B'a(2-13)) (Cyanobacteria bacterium Yellowstone B-Prime): ilvC, Ketol-acid reductoisomerase (NADP(+)) (Q2JKN5; by sequence model)
- Synechococcus sp. (strain JA-3-3Ab) (Cyanobacteria bacterium Yellowstone A-Prime): ilvC, Ketol-acid reductoisomerase (NADP(+)) (Q2JXL2; by sequence model)
- Synechococcus sp. (strain RCC307): ilvC, Ketol-acid reductoisomerase (NADP(+)) (A5GRI8; by sequence model)
- Synechococcus sp. (strain WH7803): ilvC, Ketol-acid reductoisomerase (NADP(+)) (A5GMM6; by sequence model)
- Synechocystis sp. (strain ATCC 27184 / PCC 6803 / Kazusa): ilvC, Ketol-acid reductoisomerase (NADP(+)) (P29107; by sequence model)
- Teredinibacter turnerae (strain ATCC 39867 / T7901): ilvC, Ketol-acid reductoisomerase (NADP(+)) (C5BQZ6; by sequence model)
- Thermoanaerobacter pseudethanolicus (strain ATCC 33223 / 39E) (Clostridium thermohydrosulfuricum): ilvC, Ketol-acid reductoisomerase (NADP(+)) (B0KAH3; by sequence model)
- Thermoanaerobacter sp. (strain X514): ilvC, Ketol-acid reductoisomerase (NADP(+)) (B0K0Y0; by sequence model)
- Thermobifida fusca (strain YX): ilvC, Ketol-acid reductoisomerase (NADP(+)) (Q47SB6; by sequence model)
- Thermodesulfovibrio yellowstonii (strain ATCC 51303 / DSM 11347 / YP87): ilvC, Ketol-acid reductoisomerase (NADP(+)) (B5YJT0; by sequence model)
- Thermomicrobium roseum (strain ATCC 27502 / DSM 5159 / P-2): ilvC, Ketol-acid reductoisomerase (NADP(+)) (B9KYS1; by sequence model)
- Thermosynechococcus vestitus (strain NIES-2133 / IAM M-273 / BP-1): ilvC, Ketol-acid reductoisomerase (NADP(+)) (Q8DGR0; by sequence model)
- Thermotoga maritima (strain ATCC 43589 / DSM 3109 / JCM 10099 / NBRC 100826 / MSB8): ilvC, Ketol-acid reductoisomerase (NADP(+)) (Q9WZ20; by sequence model)
- Thermotoga neapolitana (strain ATCC 49049 / DSM 4359 / NBRC 107923 / NS-E): ilvC, Ketol-acid reductoisomerase (NADP(+)) (B9KB98; by sequence model)
- Thermotoga petrophila (strain ATCC BAA-488 / DSM 13995 / JCM 10881 / RKU-1): ilvC, Ketol-acid reductoisomerase (NADP(+)) (A5IJM5; by sequence model)
- Thermotoga sp. (strain RQ2): ilvC, Ketol-acid reductoisomerase (NADP(+)) (B1L8U5; by sequence model)
- Thermus thermophilus (strain ATCC 27634 / DSM 579 / HB8): ilvC, Ketol-acid reductoisomerase (NADP(+)) (Q5SJ03; by sequence model)
- Thermus thermophilus (strain ATCC BAA-163 / DSM 7039 / HB27): ilvC, Ketol-acid reductoisomerase (NADP(+)) (Q72JC8; by sequence model)
- Thioalkalivibrio sulfidiphilus (strain HL-EbGR7): ilvC, Ketol-acid reductoisomerase (NADP(+)) (B8GUB6; by sequence model)
- Thiobacillus denitrificans (strain ATCC 25259 / T1): ilvC, Ketol-acid reductoisomerase (NADP(+)) (Q3SHE4; by sequence model)
- Tolumonas auensis (strain DSM 9187 / NBRC 110442 / TA 4): ilvC, Ketol-acid reductoisomerase (NADP(+)) (C4L8N9; by sequence model)
- Tremblaya princeps: ilvC, Ketol-acid reductoisomerase (NADP(+)) (Q8KTR6; by sequence model)
- Trichlorobacter lovleyi (strain ATCC BAA-1151 / DSM 17278 / SZ) (Geobacter lovleyi): ilvC, Ketol-acid reductoisomerase (NADP(+)) (B3E5X4; by sequence model)
- Trichodesmium erythraeum (strain IMS101): ilvC, Ketol-acid reductoisomerase (NADP(+)) (Q10WP7; by sequence model)
- Trichormus variabilis (strain ATCC 29413 / PCC 7937) (Anabaena variabilis): ilvC, Ketol-acid reductoisomerase (NADP(+)) (Q3MGX7; by sequence model)
- Tropheryma whipplei (strain TW08/27) (Whipple's bacillus): ilvC, Ketol-acid reductoisomerase (NADP(+)) (Q83HI9; by sequence model)
- Tropheryma whipplei (strain Twist) (Whipple's bacillus): ilvC, Ketol-acid reductoisomerase (NADP(+)) (Q83GP6; by sequence model)
- Variovorax paradoxus (strain S110): ilvC, Ketol-acid reductoisomerase (NADP(+)) (C5CYN9; by sequence model)
- Vesicomyosocius okutanii subsp. Calyptogena okutanii (strain HA): ilvC, Ketol-acid reductoisomerase (NADP(+)) (A5CWZ1; by sequence model)
- Vibrio atlanticus (strain LGP32) (Vibrio splendidus (strain Mel32)): ilvC, Ketol-acid reductoisomerase (NADP(+)) (B7VGL9; by sequence model)
- Vibrio cholerae serotype O1 (strain ATCC 39315 / El Tor Inaba N16961): ilvC, Ketol-acid reductoisomerase (NADP(+)) (Q9KVI4; by sequence model)
- Vibrio cholerae serotype O1 (strain ATCC 39541 / Classical Ogawa 395 / O395): ilvC, Ketol-acid reductoisomerase (NADP(+)) (A5F449; by sequence model)
- Vibrio cholerae serotype O1 (strain M66-2): ilvC, Ketol-acid reductoisomerase (NADP(+)) (C3LQ01; by sequence model)
- Vibrio parahaemolyticus serotype O3:K6 (strain RIMD 2210633): ilvC, Ketol-acid reductoisomerase (NADP(+)) (Q87TN4; by sequence model)
- Vibrio vulnificus (strain CMCP6): ilvC, Ketol-acid reductoisomerase (NADP(+)) (Q8DDC8; by sequence model)
- Vibrio vulnificus (strain YJ016): ilvC, Ketol-acid reductoisomerase (NADP(+)) (Q7MQH3; by sequence model)
- Wolinella succinogenes (strain ATCC 29543 / DSM 1740 / CCUG 13145 / JCM 31913 / LMG 7466 / NCTC 11488 / FDC 602W) (Vibrio succinogenes): ilvC, Ketol-acid reductoisomerase (NADP(+)) (Q7M851; by sequence model)
- Xanthobacter versatilis: ilvC, Ketol-acid reductoisomerase (NADP(+)) (A7IFE5; by sequence model)
- Xanthomonas campestris pv. campestris (strain 8004): ilvC, Ketol-acid reductoisomerase (NADP(+)) (Q4UYF7; by sequence model)
- Xanthomonas campestris pv. campestris (strain ATCC 33913 / DSM 3586 / NCPPB 528 / LMG 568 / P 25): ilvC, Ketol-acid reductoisomerase (NADP(+)) (Q8P5L5; by sequence model)
- Xanthomonas campestris pv. campestris (strain B100): ilvC, Ketol-acid reductoisomerase (NADP(+)) (B0RP32; by sequence model)
- Xanthomonas citri pv. citri (strain 306): ilvC, Ketol-acid reductoisomerase (NADP(+)) (Q8PH09; by sequence model)
- Xanthomonas euvesicatoria pv. vesicatoria (strain 85-10) (Xanthomonas campestris pv. vesicatoria): ilvC, Ketol-acid reductoisomerase (NADP(+)) (Q3BPK3; by sequence model)
- Xanthomonas oryzae pv. oryzae (strain KACC10331 / KXO85): ilvC, Ketol-acid reductoisomerase (NADP(+)) (Q5H4C1; by sequence model)
- Xanthomonas oryzae pv. oryzae (strain MAFF 311018): ilvC, Ketol-acid reductoisomerase (NADP(+)) (Q2P757; by sequence model)
- Xanthomonas oryzae pv. oryzae (strain PXO99A): ilvC, Ketol-acid reductoisomerase (NADP(+)) (B2SNG5; by sequence model)
- Xylella fastidiosa (strain 9a5c): ilvC, Ketol-acid reductoisomerase (NADP(+)) (Q9PCF9; by sequence model)
- Xylella fastidiosa (strain Temecula1 / ATCC 700964): ilvC, Ketol-acid reductoisomerase (NADP(+)) (Q87CM2; by sequence model)
- Yersinia enterocolitica serotype O:8 / biotype 1B (strain NCTC 13174 / 8081): ilvC, Ketol-acid reductoisomerase (NADP(+)) (A1JI57; by sequence model)
- Yersinia pestis: ilvC, Ketol-acid reductoisomerase (NADP(+)) (Q8ZAC2; by sequence model)
- Yersinia pestis (strain Pestoides F): ilvC, Ketol-acid reductoisomerase (NADP(+)) (A4TRD9; by sequence model)
- Yersinia pestis bv. Antiqua (strain Angola): ilvC, Ketol-acid reductoisomerase (NADP(+)) (A9R8G1; by sequence model)
- Yersinia pestis bv. Antiqua (strain Antiqua): ilvC, Ketol-acid reductoisomerase (NADP(+)) (Q1CBS1; by sequence model)
- Yersinia pestis bv. Antiqua (strain Nepal516): ilvC, Ketol-acid reductoisomerase (NADP(+)) (Q1CNM0; by sequence model)
- Yersinia pseudotuberculosis serotype I (strain IP32953): ilvC, Ketol-acid reductoisomerase (NADP(+)) (Q66G37; by sequence model)
- Yersinia pseudotuberculosis serotype IB (strain PB1/+): ilvC, Ketol-acid reductoisomerase (NADP(+)) (B2JZH8; by sequence model)
- Yersinia pseudotuberculosis serotype O:1b (strain IP 31758): ilvC, Ketol-acid reductoisomerase (NADP(+)) (A7FD32; by sequence model)
- Yersinia pseudotuberculosis serotype O:3 (strain YPIII): ilvC, Ketol-acid reductoisomerase (NADP(+)) (B1JQ26; by sequence model)
- Zymomonas mobilis subsp. mobilis (strain ATCC 31821 / ZM4 / CP4): ilvC, Ketol-acid reductoisomerase (NADP(+)) (Q9X5F8; by sequence model)

Literature: PMID:5866387, PMID:15654896, PMID:27136273, PMID:16322583, PMID:25172159, PMID:4388025, PMID:19362563
